Organism: Escherichia coli K-12 MG1655
Source: ECMDB

## Proteins
Alcohol dehydrogenase, propanol-preferring (adhP, b1478, P39451)

## Metabolites
Aldehyde; Hydrogen ion; Ketone; NAD; NADH; Secondary alcohol

Pathway: 1- and 2-Methylnaphthalene degradation (ec00624)